Curated chemical-gene interactions, Comparative Toxicogenomics Database (part 1 of 2)
Organism: Mus musculus

The compound results in increased expression of protein:
- Abcf2, Acaca, Acadm, Acat1, Actg1, Aldh7a1, Ap1b1, Ap1g1, Ap2b1, Ap2m1, Aprt, Arf3, As3mt, Atp5mg, Atp5pf, Atp5po, Baz1b, Btf3, Cavin2, Ckb, Clpx, Cnpy2, Cox5a, Cox6c, Cstb, Ctnnd1, Ctps1, Ctsd, Ctsz, Ddb1, Ddost, Ddx1, Ddx17, Dnmt1, Eef1a2, Eif2b4, Eif3d, Eif4b, Elavl4, Etfb, Ezr, Faf1, Farsb, Fkbp8, Fmr1, Gfpt1, Glipr2, Glo1, Glrx5, Gsr, Gtpbp4, H2az2, Hnrnpa3, Hnrnpll, Idh1, Igfbp4, Impa1, Itpa, Ktn1, Lbr, Lgals7, Lin7c, Lman1, Lsm5, Lsm6, Macroh2a1, Map2k1, Mest, Msn, Mtch2, Mthfd1l, Napa, Ncapg, Ndufa2, Ndufa9, Ndufab1, Ndufs1, Ndufs4, Nedd8, Nip7, Nop56, Npc2, Nsf, Nup50, Nutf2-ps2, Osbpl1a, Oxct1, Oxsr1, Pbk, Pcna, Pgrmc1, Phb2, Pin1, Plrg1, Pmpca, Polr2b, Ppm1g, Ppme1, Ppp1cb, Ppp1r8, Prdx3, Prpf4, Psmb7, Psmc1, Psme1, Ptbp2, Pygb, Rac1, Rad21, Rae1, Rbm39, Rnh1, Rpl13a, Rpl27, Rpl36a, Rpl7, Rpn1, Rps10, Rps15a, Rrp1, S100a6, Sacm1l, Sf3b5, Smarcc2, Smarce1, Smc3, Smc4, Srsf10, Stom, Stx12, Suclg1, Sumo1, Supt4a, Supt5, Tbl2, Tfg, Tln1, Tmed7, Tpp1, Tubb3, Tubb4a, Tubg1, Uchl5, Usp9x, Vat1l, Ykt6, Ywhag (PMID 26558463)
- Il1b, Ltf, Muc2, Tnf (PMID 37137463)
- Bdnf, Fos (PMID 28267559)
- Sod1, Sod2 (PMID 21976372)
- Bax (PMID 21549813)

The compound results in decreased expression of protein:
- Abcf1, Agfg1, Aimp1, Ak2, Arih1, Arpc4, Arpp19, Bag3, Bax, Bub1b, Bzw2, Calu, Ccdc47, Chordc1, Cnbp, Copb2, Cops5, Crk, Crkl, Cttn, Dctpp1, Derl1, Dhfr, Dusp3, Eif3h, Elovl5, Elp2, Fads2, Fbln1, Galk1, Gata4, Gclm, Gphn, Gsn, H1f1, H1f3, H1f5, Hibadh, Ipo9, KIF4A, Kif5c, Kpna3, Lamp2, Lamtor3, Lnpep, Lonp1, Lsm12, Lypla2, Kdg4, Nap1l4, Ndufa10, Nos1, Npepps, Pabpc4, Pak1ip1, Pdlim5, Peg3, Pfkm, Ppat, Prdx4, Prss3, Psmc5, Psmd4, Psmf1, Psph, Purb, Rab10, Rab5c, Ranbp9, Rpl23, Rpl24, Rpl38, Rplp1, Rrs1, Samhd1, Sbds, Scg2, Sdf2l1, Sdhc, Sec23ip, Sfn, Slc38a2, Snrpa1, Snx5, Sod1, Spcs2, Sqstm1, Taldo1, Tfrc, Tpm1, Uba2, Ube2l3, Uqcrh, Usp7, Wbp11 (PMID 26558463)
- Gpx1, Gpx4, Txnrd1 (PMID 22885222)
- Maob, Slc6a3, Th (PMID 26056851)
- Egfr, Pdgfra (PMID 17298174)
- Bcl2 (PMID 21549813)
- Ccl2 (PMID 21976372)

The compound results in increased expression of mRNA:
- Bcl2a1b, Ccl12, Ccl2, Ccl4, Ccl7, Ccl9, Cd14, Ch25h, Chil3, Clec7a, Cox6a2, Ctla2a, Ctla2b, Fcgr2b, Gfap, Lpl, Ms4a6d, Plin4, Scgb3a1, Serpina3n, Timp1 (PMID 21628967)
- Cdh7, Cdx2, Celsr1, Frem2, Gata3, Hoxb4, Msx1, Nrp1, Nrp2, Sall3, Smarcc1, Tbx20, Tbx3, Tgfb2 (PMID 21664453)
- Afp, Apoh, Fth1, Igfbp1, Rnf121, Rpa1, Tnks2 (PMID 20020106)
- Cyp1a1, Cyp1b1, Cyp3a11, Cyp3a25, Cyp4a10, Hmox1, Mt1 (PMID 21435368)
- Bdnf, Kcnj6, Slc18a2, Syt11, Ubc, Uchl1 (PMID 26558463)
- Abcb1a, Atp5f1a, mt-Atp6, Gsta4, mt-Nd4 (PMID 21035857)
- Bad, Bax, Casp3, Mdm2, Trp53 (PMID 20153410)
- mt-Co1, mt-Cytb, Sod1, Sod2 (PMID 22837723)
- Bak1, Casp7, Casp9 (PMID 21549813)
- Ddit3, Dnajb9, Trib3 (PMID 34678407)
- Il13, Il4, Muc2 (PMID 37137463)
- Snca (PMID 26056851)

The compound affects the expression of mRNA:
- Abcc1, Adat1, Apaf1, Arfgef1, Arhgap18, Atf4, Bag3, Bbx, Bcl11a, Cbs, Cdc42ep4, Cln8, Coch, Cycs, Cyfip2, Decr2, Dlg5, Dlx1, Ep400, Ets2, Etv5, Flnb, Gas2l3, Gja1, Gpd2, Hebp2, Hk2, Hoxa4, Hoxb9, Itga3, Mtf2, Myo10, Nckap1l, Nphp1, Pdgfa, Piga, Pkp2, Polr3k, Rabgef1, Rlf, Rora, Slc1a5, Slk, Smyd4, Spry4, Stt3a, Tceal1, Tfdp1, Tmem37, Ube2b, Zfp638 (PMID 21664453)
- Bax, mt-Co1, Gsta4, Mt1, Mt2, Sod2, Sod3 (PMID 18959803)
- S100b (PMID 26558463)

The compound results in decreased expression of mRNA:
- Apc, Atp2b2, Atxn2, Atxn3, Casp7, Casp9, Chgb, Ddc, Dlk1, Fgf13, Fn1, Gria3, Mapt, Nfasc, Park7, Prkn, Rtn1, Slit1, Snca, Syt1, Tcf7l2, Ube2k, Ube2l3, Vamp1 (PMID 26558463)
- Cpne4, Egr4, Fabp7, Fos, Ifi27, Meltf, Myl1, Selenoh, Serpina3g, Spry4, Tnc (PMID 21628967)
- Abcb1a, Bax, mt-Co1, mt-Cytb, Sdhb, Sod1, Sod2 (PMID 22837723)
- Sftpb, Sftpc, Sftpd (PMID 20153410)
- Dnmt3b, Ndrg2 (PMID 21664453)
- Slc6a3, Th (PMID 26056851)
- Bcl2 (PMID 21549813)
- Map2 (PMID 17980949)
- Mt2 (PMID 21035857)
- Ngf (PMID 7863520)
- Tjp1 (PMID 37137463)
- Tuba1a (PMID 27015953)

The compound results in increased phosphorylation of protein:
- Map2k4, Mapk8, Mapt (PMID 19666049)
- Creb1, Rap1gap (PMID 28267559)
- Mapk1, Mapk3 (PMID 21549813)
- Akt1 (PMID 16731823)

The compound results in increased activity of protein:
- Cat, Gsr (PMID 22885222)
- Casp3 (PMID 21549813)
- Gusb (PMID 7073948)
- Trp53 (PMID 22634143)

The compound affects the expression of protein:
- Acadl, Dynlrb1, Scarb2 (PMID 26558463)

The compound results in increased cleavage of protein:
- Casp3, Casp7, Casp9 (PMID 21549813)

The compound results in increased secretion of protein:
- Adipoq, Retn (PMID 31195622)

The compound affects the activity of protein:
- Cacna1g (PMID 16326920)
- Gsr (PMID 20620206)

The compound results in decreased activity of protein:
- Cat (PMID 19047014)
- Ckb (PMID 20566354)

The compound affects the localization of protein:
- Cfl1 (PMID 19800906)
- Cycs (PMID 21549813)

The compound results in increased export of protein:
- Alb (PMID 37137463)

The compound results in decreased phosphorylation of protein:
- Cfl1 (PMID 19800906)

The compound results in decreased secretion of protein:
- Ins1 (PMID 16918248)

The compound results in increased expression of:
- Rest (PMID 26610923)

The compound binds to protein:
- Vdac1 (PMID 20152903)

Interactions in context:
- CCL2 protein affects the reaction [the compound results in decreased expression of ABCB1A mRNA] (PMID 22837723)
- CCL2 protein affects the reaction [the compound results in increased expression of ABCB1A mRNA] (PMID 22837723)
- [the compound co-treated with Polychlorinated Biphenyls] results in increased expression of ADGRB1 mRNA (PMID 20020106)
- theaflavin-3,3'-digallate inhibits the reaction [the compound results in increased secretion of ADIPOQ protein] (PMID 31195622)
- [the compound co-treated with Polychlorinated Biphenyls] results in increased expression of AFP mRNA (PMID 20020106)
- 2-(4-morpholinyl)-8-phenyl-4H-1-benzopyran-4-one inhibits the reaction [the compound results in increased phosphorylation of AKT1 protein] (PMID 16731823)
- Acetylcysteine inhibits the reaction [the compound results in increased phosphorylation of AKT1 protein] (PMID 16731823)
- [the compound co-treated with Polychlorinated Biphenyls] results in increased expression of ALDOC mRNA (PMID 20020106)
- the compound affects the reaction [APOE protein affects the expression of TERT mRNA] (PMID 34670124)
- [Polychlorinated Biphenyls co-treated with the compound] results in increased expression of APOH mRNA (PMID 20020106)
- Acetylcysteine inhibits the reaction [the compound results in increased expression of BAK1 mRNA] (PMID 21549813)
- Acetylcysteine inhibits the reaction [the compound results in increased expression of BAX mRNA] (PMID 21549813)
- CCL2 protein affects the reaction [the compound results in decreased expression of BAX mRNA] (PMID 22837723)
- CCL2 protein affects the reaction [the compound results in increased expression of BAX mRNA] (PMID 22837723)
- [the compound co-treated with Polychlorinated Biphenyls] results in increased expression of BCL10 mRNA (PMID 20020106)
- Acetylcysteine inhibits the reaction [the compound results in decreased expression of BCL2 mRNA] (PMID 21549813)
- [the compound co-treated with Polychlorinated Biphenyls] results in increased expression of CALM1 mRNA (PMID 20020106)
- 2-(2-amino-3-methoxyphenyl)-4H-1-benzopyran-4-one inhibits the reaction [the compound results in increased activity of CASP3 protein] (PMID 21549813)
- Acetylcysteine inhibits the reaction [the compound results in increased activity of CASP3 protein] (PMID 21549813)
- Acetylcysteine inhibits the reaction [the compound results in increased expression of CASP3 mRNA] (PMID 21549813)
- SB 203580 inhibits the reaction [the compound results in increased activity of CASP3 protein] (PMID 21549813)
- SQSTM1 protein affects the reaction [the compound results in increased cleavage of CASP3 protein] (PMID 34678407)
- Acetylcysteine inhibits the reaction [the compound results in increased expression of CASP7 mRNA] (PMID 21549813)
- Acetylcysteine inhibits the reaction [the compound results in increased expression of CASP9 mRNA] (PMID 21549813)
- CCL2 protein affects the reaction [the compound results in decreased expression of COX1 mRNA] (PMID 22837723)
- CCL2 protein affects the reaction [the compound results in decreased expression of CYTB mRNA] (PMID 22837723)
- CCL2 protein affects the reaction [the compound results in decreased expression of MT2 mRNA] (PMID 22837723)
- CCL2 protein affects the reaction [the compound results in decreased expression of SDHB mRNA] (PMID 22837723)
- CCL2 protein affects the reaction [the compound results in decreased expression of SOD1 mRNA] (PMID 22837723)
- CCL2 protein affects the reaction [the compound results in decreased expression of SOD2 mRNA] (PMID 22837723)
- CCL2 protein affects the reaction [the compound results in increased expression of COX1 mRNA] (PMID 22837723)
- CCL2 protein affects the reaction [the compound results in increased expression of CYTB mRNA] (PMID 22837723)
- CCL2 protein affects the reaction [the compound results in increased expression of SOD1 mRNA] (PMID 22837723)
- CCL2 protein affects the reaction [the compound results in increased expression of SOD1 protein] (PMID 21976372)
- CCL2 protein affects the reaction [the compound results in increased expression of SOD2 mRNA] (PMID 22837723)
- CCL2 protein affects the reaction [the compound results in increased expression of SOD2 protein] (PMID 21976372)
- CCL2 protein affects the susceptibility to the compound (PMID 21976372, 22837723)
- [the compound co-treated with Polychlorinated Biphenyls] results in increased expression of CCL3 mRNA (PMID 20020106)
- CCR2 protein affects the susceptibility to the compound (PMID 21976372)
- [the compound co-treated with Polychlorinated Biphenyls] results in increased expression of CDC42 mRNA (PMID 20020106)
- the compound promotes the reaction [CNTF protein results in increased expression of GFAP protein] (PMID 23845766)
- the compound promotes the reaction [CNTF protein results in increased expression of SOCS3 protein] (PMID 23845766)
- [the compound co-treated with Polychlorinated Biphenyls] results in decreased expression of CSF3R mRNA (PMID 20020106)
- Acetylcysteine inhibits the reaction [the compound affects the localization of CYCS protein] (PMID 21549813)
- [the compound co-treated with Polychlorinated Biphenyls] results in decreased expression of CYP1B1 mRNA (PMID 20020106)
- SQSTM1 protein affects the reaction [the compound results in increased expression of DDIT3 mRNA] (PMID 34678407)
- [SQSTM1 protein affects the susceptibility to the compound] which affects the expression of DDIT3 protein (PMID 34678407)
- [the compound co-treated with Polychlorinated Biphenyls] results in increased expression of DDX3Y mRNA (PMID 20020106)
- SQSTM1 protein affects the reaction [the compound results in increased expression of DNAJB9 mRNA] (PMID 34678407)
- [the compound co-treated with Polychlorinated Biphenyls] results in increased expression of EIF2S2 mRNA (PMID 20020106)
- [the compound co-treated with Polychlorinated Biphenyls] results in increased expression of EPC1 mRNA (PMID 20020106)
- [the compound co-treated with Polychlorinated Biphenyls] results in increased expression of FAM107A mRNA (PMID 20020106)
- [Polychlorinated Biphenyls co-treated with the compound] results in increased expression of FTH1 mRNA (PMID 20020106)
- [the compound co-treated with Polychlorinated Biphenyls] results in increased expression of GOLGB1 mRNA (PMID 20020106)
- the compound inhibits the reaction [Sodium Selenite results in increased activity of GSR protein] (PMID 20620206)
- [the compound co-treated with Polychlorinated Biphenyls] results in increased expression of HOXA2 mRNA (PMID 20020106)
- [Polychlorinated Biphenyls co-treated with the compound] results in increased expression of IGFBP1 mRNA (PMID 20020106)
- the compound inhibits the reaction [Pam(3)CSK(4) peptide results in increased secretion of IL6 protein] (PMID 22037494)
- [the compound co-treated with Polychlorinated Biphenyls] results in increased expression of INA mRNA (PMID 20020106)
- Acetylcysteine inhibits the reaction [the compound results in decreased secretion of INS1 protein] (PMID 16918248)
- the compound inhibits the reaction [KEAP1 gene mutant form results in increased expression of NFE2L2 protein] (PMID 26827822)
- [the compound co-treated with Polychlorinated Biphenyls] results in decreased expression of LRRK1 mRNA (PMID 20020106)
- 2-(2-amino-3-methoxyphenyl)-4H-1-benzopyran-4-one inhibits the reaction [the compound results in increased phosphorylation of MAPK1 protein] (PMID 21549813)
- Acetylcysteine inhibits the reaction [the compound results in increased phosphorylation of MAPK1 protein] (PMID 21549813)
- 2-(2-amino-3-methoxyphenyl)-4H-1-benzopyran-4-one inhibits the reaction [the compound results in increased phosphorylation of MAPK3 protein] (PMID 21549813)
- Acetylcysteine inhibits the reaction [the compound results in increased phosphorylation of MAPK3 protein] (PMID 21549813)
- [the compound co-treated with Polychlorinated Biphenyls] results in increased expression of MDH1 mRNA (PMID 20020106)
- [the compound co-treated with Polychlorinated Biphenyls] results in increased expression of MT1 mRNA (PMID 20020106)
- [the compound co-treated with Polychlorinated Biphenyls] results in decreased expression of NFE2L2 mRNA (PMID 20020106)
- NFE2L2 protein affects the susceptibility to the compound (PMID 31166132)
- NFE2L2 protein results in decreased susceptibility to the compound (PMID 25271560)
- NFE2L2 results in decreased susceptibility to the compound (PMID 21382770)
- the compound results in increased expression of and results in increased secretion of NGF protein (PMID 7863520)
- [the compound co-treated with Polychlorinated Biphenyls] results in increased expression of NR2C2 mRNA (PMID 20020106)
- [the compound co-treated with Polychlorinated Biphenyls] results in increased expression of PON1 mRNA (PMID 20020106)
- [the compound co-treated with Polychlorinated Biphenyls] results in decreased expression of PPME1 mRNA (PMID 20020106)
- [the compound co-treated with Polychlorinated Biphenyls] results in increased expression of PRNP mRNA (PMID 20020106)
- [the compound co-treated with Polychlorinated Biphenyls] results in increased expression of PSMB4 mRNA (PMID 20020106)
- [the compound co-treated with Polychlorinated Biphenyls] results in increased expression of PSMC6 mRNA (PMID 20020106)
- [the compound co-treated with Polychlorinated Biphenyls] results in increased expression of PTBP2 mRNA (PMID 20020106)
- theaflavin-3,3'-digallate inhibits the reaction [the compound results in increased secretion of RETN protein] (PMID 31195622)
- [Polychlorinated Biphenyls co-treated with the compound] results in increased expression of RNF121 mRNA (PMID 20020106)
- [the compound co-treated with Polychlorinated Biphenyls] results in increased expression of RNF146 mRNA (PMID 20020106)
- [Polychlorinated Biphenyls co-treated with the compound] results in increased expression of RPA1 mRNA (PMID 20020106)
- [the compound co-treated with Polychlorinated Biphenyls] results in increased expression of RPL41 mRNA (PMID 20020106)
- [the compound co-treated with Polychlorinated Biphenyls] results in decreased expression of RPS8 mRNA (PMID 20020106)
- [the compound co-treated with Polychlorinated Biphenyls] results in increased expression of S100A8 mRNA (PMID 20020106)
- [the compound co-treated with Polychlorinated Biphenyls] results in increased expression of SDC1 mRNA (PMID 20020106)
- [the compound co-treated with Polychlorinated Biphenyls] results in decreased expression of SERF1 mRNA (PMID 20020106)
- [the compound co-treated with Polychlorinated Biphenyls] results in increased expression of SNORD22 mRNA (PMID 20020106)
- [the compound co-treated with Polychlorinated Biphenyls] results in increased expression of SOX5 mRNA (PMID 20020106)
- SQSTM1 protein affects the reaction [the compound results in increased expression of TRIB3 mRNA] (PMID 34678407)
- SQSTM1 protein affects the susceptibility to the compound (PMID 34678407)
- [SQSTM1 protein affects the susceptibility to the compound] which affects the expression of TRIB3 protein (PMID 34678407)
- [the compound co-treated with Polychlorinated Biphenyls] results in decreased expression of SSR3 mRNA (PMID 20020106)
- [the compound co-treated with Polychlorinated Biphenyls] results in increased expression of SYT11 mRNA (PMID 20020106)
- [Polychlorinated Biphenyls co-treated with the compound] results in increased expression of TNKS2 mRNA (PMID 20020106)
- Acetylcysteine inhibits the reaction [the compound results in increased expression of TRP53 mRNA] (PMID 21549813)
- [the compound co-treated with Polychlorinated Biphenyls] results in increased expression of TYK2 mRNA (PMID 20020106)
- [the compound co-treated with Polychlorinated Biphenyls] results in increased expression of WDR75 mRNA (PMID 20020106)
- [the compound co-treated with Polychlorinated Biphenyls] results in increased expression of ZFP26 mRNA (PMID 20020106)
- [the compound co-treated with Polychlorinated Biphenyls] results in increased expression of ZFP451 mRNA (PMID 20020106)

Effects on cell and tissue processes:
- [2,2',4,4',5-brominated diphenyl ether co-treated with the compound] results in decreased adult locomotory behavior (PMID 17982161)

Compound: Methylmercury Compounds (MeSH D008767)
